# yhjR

Organism: Escherichia coli K-12 MG1655
Source: RegulonDB 14.5
Location: 3695997-3696185, reverse strand
Promoter sequences: the transcription start is the capital letter

Genes in order:
1. yhjR (b3535): PF10945 family protein YhjR

Transcription units:
- yhjR, from promoter yhjRp (sigma70), start -179 from yhjR, sequence gaaagctaagaaataaacctaccattgaaattaaaacttatcagatttagcatgtgaatcAatttagaaggtcacaagacg. Weak evidence.
